A compound

Properties
- Formula: C12H14N4O4S2
- Exact mass: 342.0456
- Mol weight: 342.40

Classification
- Pesticides > Pesticides > Fungicides > Carbamate fungicides

This compound is Thiophanate-methyl.
KEGG compound C14432
Also called: 1,2-Di-(3-methoxycarbonyl-2-thioureido)benzene

Cross-references
- CAS: 23564-05-8
- PubChem: 17395432
- ChEBI: 35014
- NIKKAJI: J3.471A
